alpha-Tocopherol (part 2 of 2)
Homo sapiens, Comparative Toxicogenomics Database, MeSH D024502

- [Ascorbic Acid co-treated with Lycopene co-treated with alpha-Tocopherol] inhibits the reaction [TNF protein results in increased expression of TNF mRNA] (PMID 25551565, 25551565)
- benzyloxycarbonyl-isoleucyl-glutamyl-threonyl-aspartic acid fluoromethyl ketone inhibits the reaction [alpha-Tocopherol analog results in increased expression of TNFRSF10B protein] (PMID 20686688)
- salubrinal inhibits the reaction [alpha-Tocopherol analog results in increased expression of TNFRSF10B protein] (PMID 20686688)
- alpha-Tocopherol inhibits the reaction [arsenite results in increased expression of TP53 mRNA] (PMID 12126965)
- alpha-Tocopherol inhibits the reaction [arsenite results in increased expression of TP53 protein] (PMID 12126965)
- alpha-Tocopherol inhibits the reaction [Hydrogen Peroxide results in increased expression of VCAM1 protein] (PMID 12566129)
- alpha-Tocopherol inhibits the reaction [Vehicle Emissions results in increased expression of VCAM1 protein] (PMID 22313677)
- alpha-Tocopherol inhibits the reaction [[manganese chloride results in increased abundance of Manganese] which results in increased expression of YY1 mRNA] (PMID 34310962)
- alpha-Tocopherol inhibits the reaction [[manganese chloride results in increased abundance of Manganese] which results in increased expression of YY1 protein] (PMID 34310962)

Effects on cell and tissue processes:
- alpha-Tocopherol inhibits the reaction [Smoke analog affects actin cytoskeleton organization], in Endothelial Cells, Cell Line (PMID 25758670)
- alpha-Tocopherol inhibits the reaction [Hexachlorobenzene results in increased antioxidant activity], in Caco-2 Cells (PMID 26365763)
- [alpha-Tocopherol co-treated with Tretinoin] results in increased apoptotic DNA fragmentation, in Myeloid Cells, Tumor Cells, Cultured (PMID 17874176)
- alpha-Tocopherol inhibits the reaction [Hydrogen Peroxide results in increased apoptotic DNA fragmentation], in Nasal Mucosa, Cells, Cultured (PMID 19070971)
- Acetylcysteine promotes the reaction [alpha-Tocopherol inhibits the reaction [APP results in increased apoptotic process]], in Bone Marrow, Cell Line, Tumor (PMID 12684028)
- Acetylcysteine promotes the reaction [alpha-Tocopherol inhibits the reaction [Hydrogen Peroxide promotes the reaction [4-hydroxy-2-nonenal results in increased apoptotic process]]], in Bone Marrow, Cell Line, Tumor (PMID 12684028)
- alpha-Tocopherol affects apoptotic process, in Melanocytes, Cells, Cultured (PMID 16882165)
- [alpha-Tocopherol co-treated with Tretinoin] results in increased apoptotic process, in Myeloid Cells, Tumor Cells, Cultured (PMID 17874176)
- alpha-Tocopherol inhibits the reaction [3-Hydroxyanthranilic Acid results in increased apoptotic process], in U937 Cells (PMID 11392499)
- alpha-Tocopherol inhibits the reaction [7-ketocholesterol results in increased apoptotic process], in Umbilical Veins, Endothelium, Cells, Cultured (PMID 12450566)
- alpha-Tocopherol inhibits the reaction [Amitriptyline results in increased apoptotic process], in Fibroblasts, Cells, Cultured (PMID 19263520)
- alpha-Tocopherol inhibits the reaction [APP results in increased apoptotic process], in Bone Marrow, Cell Line, Tumor (PMID 12684028)
- alpha-Tocopherol inhibits the reaction [C60-bis(N,N-dimethylpyrrolidinium) results in increased apoptotic process], in Blood Cells, HL-60 Cells (PMID 19905986)
- alpha-Tocopherol inhibits the reaction [CD 437 results in increased apoptotic process], in Blood Cells, HL-60 Cells (PMID 11423908)
- alpha-Tocopherol inhibits the reaction [cholest-5-en-3 beta,7 alpha-diol results in increased apoptotic process], in Umbilical Veins, Endothelium, Cells, Cultured (PMID 12450566)
- alpha-Tocopherol inhibits the reaction [Fenretinide results in increased apoptotic process], in HL-60 Cells (PMID 7811993)
- alpha-Tocopherol inhibits the reaction [Gallic Acid results in increased apoptotic process], in Lung, Cell Line, Tumor (PMID 10587295)
- alpha-Tocopherol inhibits the reaction [Hydrogen Peroxide promotes the reaction [4-hydroxy-2-nonenal results in increased apoptotic process]], in Bone Marrow, Cell Line, Tumor (PMID 12684028)
- alpha-Tocopherol inhibits the reaction [Hydrogen Peroxide results in increased apoptotic process], in HaCaT Cells (PMID 36058301)
- alpha-Tocopherol inhibits the reaction [Lipopolysaccharides results in increased apoptotic process], in Human Umbilical Vein Endothelial Cells (PMID 11805214)
- alpha-Tocopherol inhibits the reaction [Tamoxifen results in increased apoptotic process], in Mammary Glands, Human, Cell Line, Tumor (PMID 17011908)
- alpha-Tocopherol promotes the reaction [beta Carotene metabolite results in increased apoptotic process], in Neutrophils (PMID 17618090)
- alpha-Tocopherol results in decreased apoptotic process, in HL-60 Cells (PMID 9224736)
- alpha-Tocopherol results in increased apoptotic process, in Prostate, Cell Line, Tumor (PMID 20826775, 24530478)
- TTPA promotes the reaction [alpha-Tocopherol results in increased apoptotic process], in Prostate, Cell Line, Tumor (PMID 20826775)
- alpha-Tocopherol inhibits the reaction [Tamoxifen results in increased calcium-mediated signaling], in Mammary Glands, Human, Cell Line, Tumor (PMID 17011908)
- alpha-Tocopherol affects cell chemotaxis, in Neutrophils (PMID 11031070)
- alpha-Tocopherol affects cell cycle, in Prostate, Cell Line, Tumor (PMID 12368234)
- alpha-Tocopherol affects cell cycle, in Colon, Caco-2 Cells (PMID 12368234)
- [2,3,2-tetramine co-treated with alpha-Tocopherol] results in increased cell death, in Blood Cells, HL-60 Cells (PMID 15388883)
- [alpha-Tocopherol co-treated with hempseed oil co-treated with Glycerol co-treated with Propylene Glycol] results in increased cell death, in Bronchi, Epithelial Cells, Cells, Cultured (PMID 36372912)
- alpha-Tocopherol inhibits the reaction [28-O-acetylbetulin-3-ylglucopyranoside results in increased cell death], in Brain, Astrocytes, Cell Line, Tumor (PMID 22343715)
- alpha-Tocopherol inhibits the reaction [Aminolevulinic Acid analog results in increased cell death], in Lung, Cell Line, Tumor (PMID 15803209)
- alpha-Tocopherol inhibits the reaction [[[anhydrovitamin A results in increased positive regulation of reactive oxygen species biosynthetic process] which results in increased abundance of Reactive Oxygen Species] which results in increased cell death], in Precursor Cells, B-Lymphoid, Cell Line (PMID 10463596)
- alpha-Tocopherol inhibits the reaction [Arachidonic Acid promotes the reaction [Aminolevulinic Acid analog results in increased cell death]], in Lung, Cell Line, Tumor (PMID 15803209)
- alpha-Tocopherol inhibits the reaction [Docosahexaenoic Acids promotes the reaction [Aminolevulinic Acid analog results in increased cell death]], in Lung, Cell Line, Tumor (PMID 15803209)
- alpha-Tocopherol inhibits the reaction [erastin results in increased cell death], in Fibroblasts, Cell Line, Tumor (PMID 17568748)
- alpha-Tocopherol inhibits the reaction [Oxidopamine results in increased cell death], in Brain, Cell Line, Tumor (PMID 10821437)
- alpha-Tocopherol inhibits the reaction [erastin results in decreased cell growth], in Fibroblasts, Cell Line, Tumor (PMID 17568748)
- alpha-Tocopherol affects cell population proliferation, in Prostate, Cell Line, Tumor (PMID 12368234)
- alpha-Tocopherol affects cell population proliferation, in Colon, Caco-2 Cells (PMID 12368234)
- [alpha-Tocopherol co-treated with Fluorouracil] results in decreased cell population proliferation, in Pancreas, Cell Line, Tumor (PMID 20562578)
- alpha-Tocopherol inhibits the reaction [[fatostatin co-treated with Vemurafenib] results in decreased cell population proliferation], in Skin, Cell Line, Tumor (PMID 29950559)
- alpha-Tocopherol inhibits the reaction [Vemurafenib results in decreased cell population proliferation], in Skin, Cell Line, Tumor (PMID 29950559)
- alpha-Tocopherol results in decreased cell population proliferation, in Retinal Pigment Epithelium, Cells, Cultured (PMID 7877801)
- alpha-Tocopherol results in decreased cell population proliferation, in Tongue, Cell Line, Tumor (PMID 8301609)
- alpha-Tocopherol results in decreased cell population proliferation, in Melanocytes, Cells, Cultured (PMID 16882165)
- alpha-Tocopherol results in decreased cell population proliferation, in Prostate, Cell Line, Tumor (PMID 15753178, 20826775, 24530478)
- alpha-Tocopherol results in decreased cell population proliferation, in Pancreas, Cell Line, Tumor (PMID 20562578)
- [Ascorbic Acid co-treated with alpha-Tocopherol co-treated with ferulic acid] inhibits the reaction [[Ozone co-treated with Oxygen] results in decreased cell population proliferation], in Keratinocytes (PMID 26270818)
- [Dinoprostone co-treated with alpha-Tocopherol] results in decreased cell population proliferation, in Tongue, Cell Line, Tumor (PMID 8301609)
- [gamma-Tocopherol co-treated with alpha-Tocopherol] results in decreased cell population proliferation, in Prostate, Cell Line, Tumor (PMID 15596715)
- SMAD4 inhibits the reaction [[alpha-Tocopherol co-treated with Fluorouracil] results in decreased cell population proliferation], in Pancreas, Cell Line, Tumor (PMID 20562578)
- alpha-Tocopherol inhibits the reaction [Cannabidiol results in decreased cellular metabolic process], in Mammary Glands, Human, Cell Line, Tumor (PMID 24910342)
- alpha-Tocopherol inhibits the reaction [Dronabinol results in decreased cellular metabolic process], in Breast, Cell Line, Tumor (PMID 29940172)
- alpha-Tocopherol inhibits the reaction [Hydrogen Peroxide results in decreased cellular metabolic process], in HaCaT Cells (PMID 36058301)
- alpha-Tocopherol inhibits the reaction [[Hydrogen Peroxide results in decreased cellular metabolic process] which results in increased lactate dehydrogenase activity], in HaCaT Cells, Extracellular Fluid (PMID 36058301)
- alpha-Tocopherol inhibits the reaction [resorcinol analog results in decreased cellular metabolic process], in Mammary Glands, Human, Cell Line, Tumor (PMID 24910342)
- alpha-Tocopherol inhibits the reaction [Ozone results in increased chloride transmembrane transport], in A549 Cells (PMID 27886375)
- alpha-Tocopherol affects cholesterol metabolic process, in Serum (PMID 22421054)
- alpha-Tocopherol results in increased glutathione biosynthetic process, in Prostate, Cell Line, Tumor (PMID 24530478)
- alpha-Tocopherol inhibits the reaction [Hydrogen Peroxide results in decreased glutathione peroxidase activity], in HaCaT Cells (PMID 36058301)
- alpha-Tocopherol inhibits the reaction [Hydrogen Peroxide results in increased lactate dehydrogenase activity], in HaCaT Cells, Extracellular Fluid (PMID 36058301)
- alpha-Tocopherol affects the reaction [Glucose promotes the reaction [Copper Sulfate results in increased lipid catabolic process]], in Plasma (PMID 19489629)
- alpha-Tocopherol inhibits the reaction [Hydrogen Peroxide results in increased lipid catabolic process], in Human Umbilical Vein Endothelial Cells (PMID 21601209)
- alpha-Tocopherol inhibits the reaction [Copper results in increased lipoprotein lipid oxidation] (PMID 23386263)
- [alpha-Tocopherol co-treated with Tretinoin] results in increased membrane lipid catabolic process, in Myeloid Cells, Tumor Cells, Cultured (PMID 17874176)
- alpha-Tocopherol inhibits the reaction [[Aminolevulinic Acid analog co-treated with Arachidonic Acid] results in increased membrane lipid catabolic process], in Lung, Cell Line, Tumor (PMID 15803209)
- alpha-Tocopherol inhibits the reaction [[Aminolevulinic Acid analog co-treated with Arachidonic Acid] results in increased membrane lipid catabolic process], in Colon, Cell Line, Tumor (PMID 15803209)
- alpha-Tocopherol inhibits the reaction [[Aminolevulinic Acid analog co-treated with Docosahexaenoic Acids] results in increased membrane lipid catabolic process], in Lung, Cell Line, Tumor (PMID 15803209)
- alpha-Tocopherol inhibits the reaction [[Aminolevulinic Acid analog co-treated with Docosahexaenoic Acids] results in increased membrane lipid catabolic process], in Colon, Cell Line, Tumor (PMID 15803209)
- alpha-Tocopherol inhibits the reaction [Aminolevulinic Acid analog results in increased membrane lipid catabolic process], in Neuroglia, Cell Line, Tumor (PMID 15803209)
- alpha-Tocopherol inhibits the reaction [Aminolevulinic Acid analog results in increased membrane lipid catabolic process], in Colon, Cell Line, Tumor (PMID 15803209)
- alpha-Tocopherol inhibits the reaction [Amitriptyline results in increased membrane lipid catabolic process], in Fibroblasts, Cells, Cultured (PMID 19263520)
- alpha-Tocopherol inhibits the reaction [Arachidonic Acid promotes the reaction [Aminolevulinic Acid analog results in increased membrane lipid catabolic process]], in Colon, Cell Line, Tumor (PMID 15803209)
- alpha-Tocopherol inhibits the reaction [Arachidonic Acid promotes the reaction [Aminolevulinic Acid analog results in increased membrane lipid catabolic process]], in Neuroglia, Cell Line, Tumor (PMID 15803209)
- alpha-Tocopherol inhibits the reaction [Cyclosporine results in increased membrane lipid catabolic process], in Microsomes, Liver (PMID 2018556)
- alpha-Tocopherol inhibits the reaction [Docosahexaenoic Acids promotes the reaction [Aminolevulinic Acid analog results in increased membrane lipid catabolic process]], in Colon, Cell Line, Tumor (PMID 15803209)
- alpha-Tocopherol inhibits the reaction [Docosahexaenoic Acids promotes the reaction [Aminolevulinic Acid analog results in increased membrane lipid catabolic process]], in Neuroglia, Cell Line, Tumor (PMID 15803209)
- alpha-Tocopherol inhibits the reaction [Doxorubicin results in increased membrane lipid catabolic process], in Erythrocytes (PMID 2606537)
- alpha-Tocopherol inhibits the reaction [Hydrogen Peroxide results in increased membrane lipid catabolic process], in Endothelium, Cells, Cultured (PMID 12566129)
- alpha-Tocopherol promotes the reaction [Ascorbic Acid promotes the reaction [Melatonin results in decreased membrane lipid catabolic process]], in Placenta, Mitochondria (PMID 20524970)
- alpha-Tocopherol promotes the reaction [Melatonin results in decreased membrane lipid catabolic process], in Placenta, Mitochondria (PMID 20524970)
- alpha-Tocopherol results in decreased membrane lipid catabolic process, in Plasma (PMID 18191645)
- alpha-Tocopherol results in decreased membrane lipid catabolic process (PMID 2043128)
- alpha-Tocopherol results in decreased membrane lipid catabolic process, in Blood (PMID 8922232)
- [gamma-Tocopherol co-treated with alpha-Tocopherol] results in decreased membrane lipid catabolic process, in Plasma (PMID 18191645)
- Ubiquinone inhibits the reaction [alpha-Tocopherol results in increased membrane lipid catabolic process] (PMID 8963727)
- [Vitamin E results in increased abundance of alpha-Tocopherol] inhibits the reaction [Iron results in increased membrane lipid catabolic process], in Blood (PMID 10703678)
- alpha-Tocopherol inhibits the reaction [Hexachlorobenzene results in increased negative regulation of cell growth], in Caco-2 Cells (PMID 26365763)
- alpha-Tocopherol results in increased negative regulation of hydrogen peroxide biosynthetic process, in Hepatocytes, Cells, Cultured (PMID 17936189)
- alpha-Tocopherol inhibits the reaction [S-(1,2-dichlorovinyl)cysteine results in increased negative regulation of mitochondrial membrane potential], in Trophoblasts, Cell Line, Transformed (PMID 31476333)
- alpha-Tocopherol results in increased negative regulation of mitochondrial membrane potential, in Cell Line, Tumor (PMID 21869839)
- alpha-Tocopherol inhibits the reaction [Galactosamine results in increased positive regulation of apoptotic DNA fragmentation], in Hepatocytes, Cells, Cultured (PMID 17936189)
- alpha-Tocopherol inhibits the reaction [Ethanol results in increased positive regulation of cell death], in Hep G2 Cells (PMID 28062356)
- alpha-Tocopherol inhibits the reaction [Silver results in increased positive regulation of cell death], in Lung, Cell Line, Tumor (PMID 23804405)
- alpha-Tocopherol inhibits the reaction [TNF protein results in increased positive regulation of interleukin-8 production], in Human Umbilical Vein Endothelial Cells, Cells, Cultured (PMID 25551565)
- [Ascorbic Acid co-treated with Lycopene co-treated with alpha-Tocopherol] inhibits the reaction [TNF protein results in increased positive regulation of interleukin-8 production], in Human Umbilical Vein Endothelial Cells, Cells, Cultured (PMID 25551565)
- alpha-Tocopherol inhibits the reaction [TNF protein results in increased positive regulation of monocyte chemotaxis], in Human Umbilical Vein Endothelial Cells, Cells, Cultured (PMID 25551565)
- [Ascorbic Acid co-treated with Lycopene co-treated with alpha-Tocopherol] inhibits the reaction [TNF protein results in increased positive regulation of monocyte chemotaxis], in Human Umbilical Vein Endothelial Cells, Cells, Cultured (PMID 25551565)
- alpha-Tocopherol inhibits the reaction [Galactosamine results in increased positive regulation of necrotic cell death], in Hepatocytes, Cells, Cultured (PMID 17936189)
- alpha-Tocopherol inhibits the reaction [Ethanol results in increased positive regulation of reactive oxygen species biosynthetic process], in Hep G2 Cells (PMID 28062356)
- alpha-Tocopherol inhibits the reaction [Ethanol results in increased positive regulation of reactive oxygen species biosynthetic process], in Hepatocytes, Cell Line (PMID 28062356)
- alpha-Tocopherol inhibits the reaction [Glucose results in increased positive regulation of reactive oxygen species biosynthetic process], in HEK293 Cells (PMID 12531891)
- alpha-Tocopherol inhibits the reaction [Hexachlorobenzene results in increased positive regulation of reactive oxygen species biosynthetic process], in Caco-2 Cells (PMID 26365763)
- alpha-Tocopherol results in decreased positive regulation of reactive oxygen species biosynthetic process, in Hep G2 Cells (PMID 28062356)
- Acetylcysteine inhibits the reaction [alpha-Tocopherol results in increased positive regulation of reactive oxygen species metabolic process], in Cell Line, Tumor (PMID 21869839)
- alpha-Tocopherol results in increased positive regulation of reactive oxygen species metabolic process, in Cell Line, Tumor (PMID 21869839)
- alpha-Tocopherol promotes the reaction [[Hydrogen Peroxide affects protein localization to nucleus] which results in increased import of NFE2L2 protein], in HaCaT Cells, Cell Nucleus (PMID 36058301)
- alpha-Tocopherol inhibits the reaction [plumbagin results in increased reactive oxygen species biosynthetic process], in Breast, Cell Line, Tumor (PMID 31276663)
- [Ascorbic Acid co-treated with alpha-Tocopherol co-treated with ferulic acid] inhibits the reaction [[Ozone co-treated with Oxygen] results in decreased reactive oxygen species biosynthetic process], in Keratinocytes (PMID 26270818)
- alpha-Tocopherol inhibits the reaction [2,2',4,4'-tetrabromodiphenyl ether results in increased reactive oxygen species metabolic process], in Trophoblasts, Cell Line (PMID 26026498)
- alpha-Tocopherol inhibits the reaction [[Hydrogen Peroxide affects reactive oxygen species metabolic process] which results in increased abundance of Malondialdehyde], in HaCaT Cells, Intracellular Space (PMID 36058301)
- alpha-Tocopherol inhibits the reaction [[Hydrogen Peroxide affects reactive oxygen species metabolic process] which results in increased abundance of Reactive Oxygen Species], in HaCaT Cells, Intracellular Space (PMID 36058301)
- alpha-Tocopherol results in increased reactive oxygen species metabolic process, in Prostate, Cell Line, Tumor (PMID 24530478)
- alpha-Tocopherol inhibits the reaction [Smoke analog affects regulation of calcium ion transport], in Endothelial Cells, Cell Line (PMID 25758670)
- alpha-Tocopherol results in decreased regulation of cell size, in Blood Cells (PMID 15997260)
- alpha-Tocopherol inhibits the reaction [28-O-acetylbetulin-3-ylglucopyranoside affects regulation of lysosomal membrane permeability], in Brain, Astrocytes, Cell Line, Tumor (PMID 22343715)
- [alpha-Tocopherol co-treated with Tretinoin] results in decreased regulation of mitochondrial membrane potential, in Myeloid Cells, Tumor Cells, Cultured (PMID 17874176)
- alpha-Tocopherol results in increased release of cytochrome c from mitochondria, in Cell Line, Tumor (PMID 21869839)
- alpha-Tocopherol inhibits the reaction [CD 437 results in increased response to oxidative stress], in Blood Cells, HL-60 Cells (PMID 11423908)
- alpha-Tocopherol results in decreased response to oxidative stress, in Umbilical Veins, Endothelium, Cell Line (PMID 16750838)
- alpha-Tocopherol results in decreased response to oxidative stress, in Epidermis, Cell Line, Tumor (PMID 15095415)
- [gamma-Tocopherol co-treated with alpha-Tocopherol] results in decreased response to oxidative stress, in Plasma (PMID 18191645)
- alpha-Tocopherol inhibits the reaction [Hydrogen Peroxide results in decreased superoxide dismutase activity], in HaCaT Cells (PMID 36058301)
- alpha-Tocopherol inhibits the reaction [tin protoporphyrin IX results in increased transepithelial chloride transport], in Caco-2 Cells (PMID 17215323)
- alpha-Tocopherol affects triglyceride metabolic process, in Serum (PMID 22421054)
- [Galactosamine results in increased vitamin E metabolic process] which results in increased abundance of alpha-Tocopherol, in Hepatocytes, Cells, Cultured (PMID 17936189)
- [Polyphenols deficiency results in decreased vitamin E metabolic process] which results in decreased abundance of alpha-Tocopherol, in Plasma (PMID 12805248)
